chromium hexavalent ion
Pseudopleuronectes americanus, Comparative Toxicogenomics Database, MeSH C074702

Chromium hexavalent ion results in decreased expression of mRNA:
- C3, EEF2, GSTA3, PRDX6 (PMID 15003702)

Chromium hexavalent ion affects the expression of mRNA:
- CPB1, EEF1G, G6PD (PMID 15003702)

Chromium hexavalent ion results in increased expression of mRNA:
- GSTA4 (PMID 15003702)
